Reconstructed metabolic map of xanthan biosynthesis in Xpm
Genome-Scale Metabolic Model of Xanthomonas phaseoli pv. manihotis: An Approach to Elucidate Pathogenicity at the Metabolic Level. David Botero, et al. Front Genet. 2020;11:837. PMC7432306, F4

Reconstructed metabolic map of xanthan biosynthesis in Xpm. Reactions belonging to xanthan biosynthesis pathway are shown to the left side: gumD,M,H,K,I,F,G,L and gumBCEJ. The carbohydrate utilization pathways are connected with the xanthan biosynthesis reaction by three branches (middle part of the graph). PGMT, phosphoglucomutase; GALUi, UTP-glucose-1-phosphate uridylyltransferase; UDPGD, UDPglucose 6-dehydrogenase; MAN6PI, mannose-6-phosphate isomerase; MPPM, D-mannose 6-phosphate 1,6-phosphomutase; MAN1PT2, mannose-1-phosphate guanylyltransferase; DXPS, 1-deoxy-D-xylulose 5-phosphate synthase; DXPRIi, 1-deoxy-D-xylulose reductoisomerase; CMS, 2-C-methyl-D-erythritol 4-phosphate cytidylyltransferase; CDPMEK, 4-(cytidine 5′-diphospho)-2-C-methyl-D-erythritol kinase; MCS, 2-C-methyl-D-erythritol 2,4-cyclodiphosphate synthase; MECDPDH2, 2C-methyl-D-erythritol 2,4 cyclodiphosphate dehydratase; DMPPS, 1-hydroxy-2-methyl-2-(E)-butenyl 4-diphosphate reductase; IDS1, isopentenyl-diphosphate synthase; DMATT, dimethylallyltranstransferase; FPPSh, farnesyl pyrophosphate synthase; MNXR55990, undecaprenyl diphosphate synthase. Carbohydrate utilization pathways: Entner–Doudoroff (ED), pentose-phosphate (PP), and Embden–Meyerhof–Parnas (EMP). Constructed in Escher ().

Possible Homo sapiens genes, matched automatically to the figure's text: PEPE, PPIE, RPE, EDA, PPIC
